Omega-3 Fatty Acids DHA and EPA Reduce Bortezomib Resistance in Multiple Myeloma Cells by Promoting Glutathione Degradation
Omega-3 Fatty Acids DHA and EPA Reduce Bortezomib Resistance in Multiple Myeloma Cells by Promoting Glutathione Degradation. Jing Chen, et al. Cells. 2021 Sep;10(9):2287. PMC8465636, F6

CHAC1-mediated GSH depletion may be important for bortezomib chemosensitivity in MM cells increased by DHA/EPA pretreatment. (A) Heatmap analysis of the expression of ATF3, ATF4, NRF2, TAK, and TALDO1 in different conditions. (B) Summarizing scheme. Pretreating MM cells with DHA/EPA before bortezomib induces GSH degradation through activating the NRF2-ATF3/4-CHAC1 pathway, which eventually leads to cell death. Meanwhile, metabolic pathways of PPP, SSP, folate cycle, and methionine cycle may be activated to increase GSH synthesis to recover the cellular redox homeostasis during cell death.

Automatic matches of the figure's words to Homo sapiens gene names (unchecked): ATF3, ATF4, TALDO1, PSPH, MTHFD2, GSR
